Caption: Simplified comparison of leaf photosynthesis with the metabolism of green oilseeds in light. Only the major reactions involved in photosynthesis or conversion of Suc to oil are shown. For cofactors, only the fate of NADPH, produced by photosynthesis, is indicated. A, In an autotrophic leaf, photosynthetic CO2 is incorporated by Rubisco into PGA, which is reduced to TP. Altogether, five-sixths of the produced TP is used to recycle RuBP, the acceptor molecule for CO2. B, In B. napus embryos, the major pathway of carbon flow during oil synthesis, based on biochemical analyses, stable isotope-labeling patterns, expressed sequence tag, and microarray analysis, is indicated by thick arrows. Embryo chloroplasts contain the full enzymatic set to catalyze glycolysis. The Rubisco reaction is added to the scheme by considering synthesis of RuBP from imported hexose and considering PGA metabolism to pyruvate rather than recycling. OPPP production of NADPH contributes approximately 38% of NADPH () but is omitted from the figure for simplicity. Suc, Sucrose; Glc, glucose; Glc-6-P, glucose-6-phosphate; TP, triose phosphate; Pyr, pyruvate; AcCoA, acetyl-CoA; RPPP, reductive pentose phosphate pathway.
Paper: The Capacity of Green Oilseeds to Utilize Photosynthesis to Drive Biosynthetic Processes. Sari A. Ruuska, et al. Plant Physiol. 2004 Sep;136(1):2700-2709. PMC523334, F6
Pathway figure: Simplified comparison of leaf photosynthesis with the metabolism of green oilseeds in light
